Glycan: 3'-Sialyllactosamine
KEGG glycan G00253
Also called: 3'-SLN; (Gal)1 (GlcNAc)1 (Neu5Ac)1

Properties
  Mass: 674.6
  Composition: (Gal)1 (GlcNAc)1 (Neu5Ac)1

References
  Katoh H et al. The structure of the asparagine-linked sugar chains of bovine brain ribonuclease. Carbohydr Res 195:273-93 (1990) PMID:2331705
  Todeschini AR et al. Structure of O-glycosidically linked oligosaccharides from glycoproteins of Trypanosoma cruzi CL-Brener strain: evidence for the presence of O-linked sialyl-oligosaccharides. Glycobiology 11:47-55 (2001) PMID:11181561
